Malondialdehyde (part 7 of 8)
Mus musculus, Comparative Toxicogenomics Database, MeSH D008315

- levocabastine inhibits the reaction [[Cyclophosphamide results in increased lipid oxidation] which results in increased abundance of Malondialdehyde], in Heart (PMID 38278497)
- Lignans inhibits the reaction [[Asbestos, Crocidolite results in increased lipid oxidation] which results in increased abundance of Malondialdehyde], in Peritoneal Cavity (PMID 26678224)
- limonin inhibits the reaction [[Arginine results in increased lipid oxidation] which results in increased abundance of Malondialdehyde], in Pancreas (PMID 34423886)
- limonin inhibits the reaction [[Ceruletide results in increased lipid oxidation] which results in increased abundance of Malondialdehyde], in Pancreas (PMID 34423886)
- Lipids inhibits the reaction [[Carbon Tetrachloride results in increased lipid oxidation] which results in increased abundance of Malondialdehyde], in Liver (PMID 25445725)
- [[lipopolysaccharide, E coli O55-B5 co-treated with Galactosamine] results in increased lipid oxidation] which results in increased abundance of Malondialdehyde, in Liver (PMID 30550845)
- [lipopolysaccharide, E coli O55-B5 results in increased lipid oxidation] which results in increased abundance of Malondialdehyde, in Plasma (PMID 31005592)
- [lipopolysaccharide, E coli O55-B5 results in increased lipid oxidation] which results in increased abundance of Malondialdehyde, in Mammary Glands, Animal, Leukocytes (PMID 34477289)
- [lipopolysaccharide, E coli O55-B5 results in increased lipid oxidation] which results in increased abundance of Malondialdehyde, in Lung (PMID 38454815)
- [lipopolysaccharide, E coli O55-B5 results in increased lipid oxidation] which results in increased abundance of Malondialdehyde, in Uterus (PMID 37734199)
- [lipopolysaccharide, Escherichia coli O111 B4 results in increased lipid oxidation] which results in increased abundance of Malondialdehyde, in Lung (PMID 26213241)
- [lipopolysaccharide, Escherichia coli O111 B4 results in increased lipid oxidation] which results in increased abundance of Malondialdehyde, in Adrenal Glands (PMID 27052214)
- [lipopolysaccharide, Escherichia coli O111 B4 results in increased lipid oxidation] which results in increased abundance of Malondialdehyde, in Mammary Glands, Animal (PMID 38729284)
- [Lipopolysaccharides affects lipid oxidation] which results in increased abundance of Malondialdehyde, in RAW 264.7 Cells (PMID 38053484)
- [[Lipopolysaccharides co-treated with Galactosamine] results in increased lipid oxidation] which results in increased abundance of Malondialdehyde, in Liver (PMID 35691465)
- [[Lipopolysaccharides co-treated with IL10 protein] results in increased lipid oxidation] which results in increased abundance of Malondialdehyde, in Liver (PMID 37177863)
- [[Lipopolysaccharides co-treated with IL10 protein] results in increased lipid oxidation] which results in increased abundance of Malondialdehyde, in Lung (PMID 37177863)
- Lipopolysaccharides promotes the reaction [[Polystyrenes results in increased lipid oxidation] which results in increased abundance of Malondialdehyde], in Spleen (PMID 35833596)
- [Lipopolysaccharides results in increased lipid oxidation] which results in increased abundance of Malondialdehyde, in Lung (PMID 37177863, 38511873, 38901789)
- [Lipopolysaccharides results in increased lipid oxidation] which results in increased abundance of Malondialdehyde, in Spleen (PMID 37177863)
- [Lipopolysaccharides results in increased lipid oxidation] which results in increased abundance of Malondialdehyde, in Liver (PMID 37177863)
- [Lipopolysaccharides results in increased lipid oxidation] which results in increased abundance of Malondialdehyde, in Hippocampus (PMID 37815058)
- liquiritigenin inhibits the reaction [[Monocrotaline results in increased lipid oxidation] which results in increased abundance of Malondialdehyde], in Liver (PMID 29908794)
- liquiritin inhibits the reaction [[Monocrotaline results in increased lipid oxidation] which results in increased abundance of Malondialdehyde], in Liver (PMID 29908794)
- [Lithium Carbonate results in increased lipid oxidation] which results in increased abundance of Malondialdehyde, in Kidney (PMID 34984798)
- [Lithocholic Acid results in increased lipid oxidation] which results in increased abundance of Malondialdehyde, in Liver (PMID 29794447)
- lophirone B inhibits the reaction [[Acetaminophen results in increased lipid oxidation] which results in increased abundance of Malondialdehyde], in Liver (PMID 29697884)
- lophirone C inhibits the reaction [[Acetaminophen results in increased lipid oxidation] which results in increased abundance of Malondialdehyde], in Liver (PMID 29697884)
- Lutein inhibits the reaction [[Arsenic Trioxide results in increased lipid oxidation] which results in increased abundance of Malondialdehyde], in Liver (PMID 25815309)
- Lutein inhibits the reaction [[titanium dioxide results in increased lipid oxidation] which results in increased abundance of Malondialdehyde], in Serum (PMID 39580016)
- Luteolin promotes the reaction [[Fluorouracil results in increased lipid oxidation] which results in increased abundance of Malondialdehyde], in Epithelial Cells, Cell Line, Tumor (PMID 31288002)
- [Luteolin results in increased lipid oxidation] which results in increased abundance of Malondialdehyde, in Epithelial Cells, Cell Line, Tumor (PMID 31288002)
- lycium barbarum polysaccharide inhibits the reaction [[2,4-Dichlorophenoxyacetic Acid results in increased lipid oxidation] which results in increased abundance of Malondialdehyde], in Sertoli Cells, Cell Line (PMID 36214342)
- [Malathion results in increased lipid oxidation] which results in increased abundance of Malondialdehyde, in Testis (PMID 30409133)
- [Malathion results in increased lipid oxidation] which results in increased abundance of Malondialdehyde, in Epididymis (PMID 30409133)
- Malondialdehyde inhibits the reaction [[Silicon Dioxide results in increased lipid oxidation] which results in increased abundance of Malondialdehyde], in RAW 264.7 Cells, Macrophages (PMID 37075931)
- [malondialdehyde-low density lipoprotein, human results in increased lipid oxidation] which results in increased abundance of Malondialdehyde, in RAW 264.7 Cells (PMID 32434321)
- [mancozeb results in increased lipid oxidation] which results in increased abundance of Malondialdehyde, in Testis (PMID 30037311)
- [Maneb results in increased lipid oxidation] which results in increased abundance of Malondialdehyde, in Liver (PMID 26210702)
- [manganese chloride results in increased lipid oxidation] which results in increased abundance of Malondialdehyde, in Brain (PMID 29183790)
- [Matrines results in increased lipid oxidation] which results in increased abundance of Malondialdehyde, in Liver (PMID 37716422)
- [Matrines results in increased lipid oxidation] which results in increased abundance of Malondialdehyde, in Fetus, Hepatocytes, Cell Line (PMID 37716422)
- Melatonin inhibits the reaction [Alloxan promotes the reaction [[Hydrogen Peroxide results in increased lipid oxidation] which results in increased abundance of Malondialdehyde]], in Erythrocytes (PMID 29077241)
- Melatonin inhibits the reaction [[Alloxan results in increased lipid oxidation] which results in increased abundance of Malondialdehyde], in Erythrocytes (PMID 29077241)
- Melatonin inhibits the reaction [[nickel chloride results in increased lipid oxidation] which results in increased abundance of Malondialdehyde], in Heart (PMID 36421005)
- Melitten inhibits the reaction [[Acetic Acid results in increased lipid oxidation] which results in increased abundance of Malondialdehyde], in Colon (PMID 33002459)
- [[Meloxicam results in decreased response to formaldehyde] which results in decreased lipid oxidation] which results in decreased abundance of Malondialdehyde, in Foot (PMID 28422384)
- [[Meloxicam results in decreased response to formaldehyde] which results in decreased lipid oxidation] which results in decreased abundance of Malondialdehyde, in Liver (PMID 28422384)
- [mephedrone results in increased lipid oxidation] which results in increased abundance of Malondialdehyde, in Frontal Lobe (PMID 26747301)
- [mephedrone results in increased lipid oxidation] which results in increased abundance of Malondialdehyde, in Hippocampus (PMID 26747301)
- [Mercury results in increased lipid oxidation] which results in increased abundance of Malondialdehyde, in Intestine, Small (PMID 37137463)
- [Mercury results in increased lipid oxidation] which results in increased abundance of Malondialdehyde, in Colon (PMID 37137463)
- Metformin inhibits the reaction [[Dietary Fats results in increased lipid oxidation] which results in increased abundance of Malondialdehyde], in Serum (PMID 36592823)
- Metformin inhibits the reaction [[[sodium arsenate results in increased abundance of Arsenic] which results in increased lipid oxidation] which results in increased abundance of Malondialdehyde], in Serum (PMID 37759824)
- [Methotrexate results in increased lipid oxidation] which results in increased abundance of Malondialdehyde, in Liver (PMID 34802285)
- [Methylmercury Compounds results in increased lipid oxidation] which results in increased abundance of Malondialdehyde, in Intestine, Small (PMID 37137463)
- [Methylmercury Compounds results in increased lipid oxidation] which results in increased abundance of Malondialdehyde, in Colon (PMID 37137463)
- [Microplastics analog results in increased lipid oxidation] which results in increased abundance of Malondialdehyde, in Plasma (PMID 39864238)
- [Microplastics analog results in increased lipid oxidation] which results in increased abundance of Malondialdehyde, in Liver (PMID 39864238)
- MIR144 mRNA promotes the reaction [[[Oxygen deficiency co-treated with Glucose deficiency] results in increased lipid oxidation] which results in increased abundance of Malondialdehyde], in Hippocampus, Neurons, Cell Line, Transformed (PMID 29457851)
- mitoquinone inhibits the reaction [[cupric chloride results in increased abundance of Copper] promotes the reaction [[[lead acetate results in increased abundance of Lead] which results in increased lipid oxidation] which results in increased abundance of Malondialdehyde]], in Neurons, Cell Line, Transformed (PMID 40010429)
- mitoquinone inhibits the reaction [[lead acetate results in increased abundance of Lead] promotes the reaction [[[cupric chloride results in increased abundance of Copper] which results in increased lipid oxidation] which results in increased abundance of Malondialdehyde]], in Neurons, Cell Line, Transformed (PMID 40010429)
- [mono-(2-ethylhexyl)phthalate results in increased lipid oxidation] which results in increased abundance of Malondialdehyde, in Sertoli Cells, Cell Line, Transformed (PMID 39360521)
- [monobutyl phthalate results in increased lipid oxidation] which results in increased abundance of Malondialdehyde, in Testis (PMID 28496037)
- [monobutyl phthalate results in increased lipid oxidation] which results in increased abundance of Malondialdehyde, in Leydig Cells, Cell Line (PMID 37121744)
- [Monocrotaline results in increased lipid oxidation] which results in increased abundance of Malondialdehyde, in Liver (PMID 29908794)
- [MT1 gene mutant form co-treated with MT2 gene mutant form] promotes the reaction [[Uranyl Nitrate results in increased lipid oxidation] which results in increased abundance of Malondialdehyde], in Kidney (PMID 26148447)
- MYC protein inhibits the reaction [[Palmitic Acid results in increased lipid oxidation] which results in increased abundance of Malondialdehyde], in Chondrocytes, Cell Line, Tumor (PMID 38174997)
- [Nanotubes, Carbon results in increased lipid oxidation] which results in increased abundance of Malondialdehyde, in Plasma (PMID 27725195)
- naringin inhibits the reaction [[Acetaminophen results in increased lipid oxidation] which results in increased abundance of Malondialdehyde], in Liver (PMID 35179299)
- naringin inhibits the reaction [[Doxorubicin results in increased lipid oxidation] which results in increased abundance of Malondialdehyde], in Liver (PMID 36811345)
- NFE2L2 gene mutant form inhibits the reaction [[Curcumin results in decreased lipid oxidation] which results in decreased abundance of Malondialdehyde], in Brain (PMID 29571711)
- NFE2L2 gene mutant form inhibits the reaction [liquiritigenin inhibits the reaction [[Monocrotaline results in increased lipid oxidation] which results in increased abundance of Malondialdehyde]], in Liver (PMID 29908794)
- NFE2L2 gene mutant form inhibits the reaction [liquiritin inhibits the reaction [[Monocrotaline results in increased lipid oxidation] which results in increased abundance of Malondialdehyde]], in Liver (PMID 29908794)
- NFE2L2 gene mutant form promotes the reaction [[Monocrotaline results in increased lipid oxidation] which results in increased abundance of Malondialdehyde], in Liver (PMID 29908794)
- NFE2L2 protein affects the reaction [ruscogenin inhibits the reaction [[IL1B protein results in increased lipid oxidation] which results in increased abundance of Malondialdehyde]], in Cartilage, Chondrocytes, Cells, Cultured (PMID 38122922)
- NFE2L2 protein inhibits the reaction [[AGT protein modified form results in increased lipid oxidation] which results in increased abundance of Malondialdehyde], in Heart (PMID 29353218)
- [NG-Nitroarginine Methyl Ester results in increased lipid oxidation] which results in increased abundance of Malondialdehyde, in Placenta (PMID 34995009)
- [nickel chloride results in increased lipid oxidation] which results in increased abundance of Malondialdehyde, in Heart (PMID 36421005)
- [nickel monoxide results in increased lipid oxidation] which results in increased abundance of Malondialdehyde, in Lung (PMID 35061333)
- N-(oxo-5,6-dihydrophenanthridin-2-yl)-N,N-dimethylacetamide hydrochloride inhibits the reaction [[Dextran Sulfate results in increased lipid oxidation] which results in increased abundance of Malondialdehyde], in Intestine, Large (PMID 11766996)
- nuciferine inhibits the reaction [[lipopolysaccharide, E coli O55-B5 results in increased lipid oxidation] which results in increased abundance of Malondialdehyde], in Uterus (PMID 37734199)
- [ochratoxin A results in increased lipid oxidation] which results in increased abundance of Malondialdehyde, in Kidney (PMID 39053875)
- Oils, Volatile inhibits the reaction [[[Air Pollutants results in increased abundance of Particulate Matter] which results in increased lipid oxidation] which results in increased abundance of Malondialdehyde], in Microglia, Cell Line, Transformed (PMID 34037319)
- oleuropein inhibits the reaction [[Rotenone results in increased lipid oxidation] which results in increased abundance of Malondialdehyde], in Mesencephalon (PMID 36774383)
- [[Oxygen deficiency co-treated with Glucose deficiency] results in increased lipid oxidation] which results in increased abundance of Malondialdehyde, in Hippocampus, Neurons, Cell Line, Transformed (PMID 29457851)
- [Oxygen deficiency results in increased lipid oxidation] which results in increased abundance of Malondialdehyde, in Myocytes, Cardiac, Cells, Cultured (PMID 33111559)
- P2RX1 protein affects the reaction [[Acetaminophen results in increased lipid oxidation] which results in increased abundance of Malondialdehyde], in Liver (PMID 37046119)
- palmatine inhibits the reaction [[Lipopolysaccharides results in increased lipid oxidation] which results in increased abundance of Malondialdehyde], in Hippocampus (PMID 37815058)
- [Palmitic Acid results in increased lipid oxidation] which results in increased abundance of Malondialdehyde, in Chondrocytes, Cell Line, Tumor (PMID 38174997)
- [Paraquat results in increased lipid oxidation] which results in increased abundance of Malondialdehyde, in Lung (PMID 25461551, 25579023, 34455893)
- [Paraquat results in increased lipid oxidation] which results in increased abundance of Malondialdehyde, in Macrophages, Cell Line (PMID 29054699)
- [Paraquat results in increased lipid oxidation] which results in increased abundance of Malondialdehyde, in Sciatic Nerve (PMID 27788593)
- [Paraquat results in increased lipid oxidation] which results in increased abundance of Malondialdehyde, in Kidney (PMID 33838153)
- [Paraquat results in increased lipid oxidation] which results in increased abundance of Malondialdehyde, in Kidney Tubules, Epithelial Cells, Cell Line (PMID 33838153)
- [Paroxetine results in increased lipid oxidation] which results in increased abundance of Malondialdehyde, in Testis (PMID 36740106)
- [Paroxetine results in increased lipid oxidation] which results in increased abundance of Malondialdehyde, in Epididymis (PMID 36740106)
- [[[Particulate Matter co-treated with Methylene Chloride] results in increased abundance of Polycyclic Aromatic Hydrocarbons] which results in decreased lipid oxidation] which results in decreased abundance of Malondialdehyde, in Liver (PMID 29335169)
- [[[Particulate Matter co-treated with Methylene Chloride] results in increased abundance of Polycyclic Aromatic Hydrocarbons] which results in increased lipid oxidation] which results in increased abundance of Malondialdehyde, in Lung (PMID 29335169)
- [Particulate Matter results in increased lipid oxidation] which results in increased abundance of Malondialdehyde, in Olfactory Bulb (PMID 27865893)
- [Particulate Matter results in increased lipid oxidation] which results in increased abundance of Malondialdehyde, in Hippocampus (PMID 27865893)
- [Particulate Matter results in increased lipid oxidation] which results in increased abundance of Malondialdehyde, in Cerebellum (PMID 27865893)
- [Particulate Matter results in increased lipid oxidation] which results in increased abundance of Malondialdehyde, in Corpus Striatum (PMID 27865893)
- [Particulate Matter results in increased lipid oxidation] which results in increased abundance of Malondialdehyde, in Heart (PMID 29540651, 35285579)
- [Particulate Matter results in increased lipid oxidation] which results in increased abundance of Malondialdehyde, in Lung (PMID 26735168)
- [Patulin results in increased lipid oxidation] which results in increased abundance of Malondialdehyde, in Liver (PMID 26584762)
- [Patulin results in increased lipid oxidation] which results in increased abundance of Malondialdehyde, in Kidney (PMID 26584762)
- Pentoxifylline inhibits the reaction [Alloxan promotes the reaction [[Hydrogen Peroxide results in increased lipid oxidation] which results in increased abundance of Malondialdehyde]], in Erythrocytes (PMID 29077241)
- Pentoxifylline inhibits the reaction [[Alloxan results in increased lipid oxidation] which results in increased abundance of Malondialdehyde], in Erythrocytes (PMID 29077241)
- [perfluorooctanoic acid results in increased lipid oxidation] which results in increased abundance of Malondialdehyde, in Ovary (PMID 28219760)
- phenylbenzoquinone inhibits the reaction [[Thioacetamide results in increased lipid oxidation] which results in increased abundance of Malondialdehyde], in Liver (PMID 31935363)
- [Phloretin co-treated with biochanin A co-treated with coenzyme Q10] inhibits the reaction [[[sodium arsenite co-treated with Potassium Dichromate] results in increased lipid oxidation] which results in increased abundance of Malondialdehyde], in Liver (PMID 39177155)
- Phloretin inhibits the reaction [[[sodium arsenite co-treated with Potassium Dichromate] results in increased lipid oxidation] which results in increased abundance of Malondialdehyde], in Liver (PMID 39177155)
- [[Phosphorus, Dietary co-treated with Cisplatin] affects lipid oxidation] which results in increased abundance of Malondialdehyde, in Kidney (PMID 39332792)
- picein inhibits the reaction [[erastin results in increased lipid oxidation] which results in increased abundance of Malondialdehyde], in Bone Marrow, Mesenchymal Stem Cells, Cells, Cultured (PMID 38727095)
- Plant Extracts inhibits the reaction [[Aflatoxin B1 results in increased lipid oxidation] which results in increased abundance of Malondialdehyde], in Liver (PMID 20737424)
- Plant Extracts inhibits the reaction [[Benzo(a)pyrene results in increased lipid oxidation] which results in increased abundance of Malondialdehyde], in Lung (PMID 28032951)
- Plant Extracts inhibits the reaction [[sodium arsenite results in increased lipid oxidation] which results in increased abundance of Malondialdehyde], in Liver (PMID 27723467)
- [Plant Preparations results in increased lipid oxidation] which results in increased abundance of Malondialdehyde, in Liver (PMID 29643811)
- PLIN4 protein promotes the reaction [[Sevoflurane results in increased lipid oxidation] which results in increased abundance of Malondialdehyde], in Hippocampus, Neurons, Cell Line, Transformed (PMID 39182851)
- [[Polypropylenes results in increased abundance of Microplastics] which results in increased lipid oxidation] which results in increased abundance of Malondialdehyde, in Ileum (PMID 40042913)
- [[Polystyrenes results in increased abundance of Microplastics] which results in increased lipid oxidation] which results in increased abundance of Malondialdehyde, in Testis (PMID 38735450)
- [[Polystyrenes results in increased abundance of Microplastics] which results in increased lipid oxidation] which results in increased abundance of Malondialdehyde, in Plasma (PMID 39864238)
- [[Polystyrenes results in increased abundance of Microplastics] which results in increased lipid oxidation] which results in increased abundance of Malondialdehyde, in Liver (PMID 39864238)
- [Polystyrenes results in increased lipid oxidation] which results in increased abundance of Malondialdehyde, in Spleen (PMID 35833596)
- PON1 protein inhibits the reaction [[Dichlorvos results in increased lipid oxidation] which results in increased abundance of Malondialdehyde], in Diaphragm, Muscle Cells, Cells, Cultured (PMID 26814074)
- PON1 protein inhibits the reaction [[Dichlorvos results in increased lipid oxidation] which results in increased abundance of Malondialdehyde], in Liver (PMID 25891459)
- [potassium bromate results in increased lipid oxidation] which results in increased abundance of Malondialdehyde, in Liver (PMID 26296324)
- [[potassium chromate(VI) results in increased abundance of chromium hexavalent ion] which results in increased lipid oxidation] which results in increased abundance of Malondialdehyde, in Brain (PMID 40016168)
- [[potassium chromate(VI) results in increased abundance of chromium hexavalent ion] which results in increased lipid oxidation] which results in increased abundance of Malondialdehyde, in Kidney (PMID 40016168)
- [Potassium Dichromate results in increased lipid oxidation] which results in increased chemical synthesis of Malondialdehyde, in Serum (PMID 25409916)
- [Potassium Dichromate results in increased lipid oxidation] which results in increased chemical synthesis of Malondialdehyde, in Liver (PMID 25409916)
- [[PPARD gene mutant form results in increased susceptibility to Tunicamycin] which results in increased lipid oxidation] which results in increased abundance of Malondialdehyde, in Liver (PMID 29289645)
- PRKCD gene mutant form inhibits the reaction [[tributyltin results in increased lipid oxidation] which results in increased abundance of Malondialdehyde], in Hippocampus (PMID 25895139)
- [protosappanin A affects lipid oxidation] which affects the abundance of Malondialdehyde, in Serum (PMID 31966594)
- pyrazole promotes the reaction [[triptolide results in increased lipid oxidation] which results in increased abundance of Malondialdehyde], in Liver (PMID 34758665)
- qidan inhibits the reaction [[Dietary Fats results in increased lipid oxidation] which results in increased abundance of Malondialdehyde], in Serum (PMID 36592823)
- Quercetin analog inhibits the reaction [[Indomethacin results in increased lipid oxidation] which results in increased abundance of Malondialdehyde], in Stomach (PMID 38447874)
- Quercetin inhibits the reaction [[4-nitrophenol results in increased lipid oxidation] which results in increased abundance of Malondialdehyde], in Testis (PMID 23997041)
- Quercetin inhibits the reaction [[Carbon Tetrachloride results in increased lipid oxidation] which results in increased abundance of Malondialdehyde], in Liver (PMID 25471833)
- Quercetin inhibits the reaction [[Doxorubicin results in increased lipid oxidation] which results in increased abundance of Malondialdehyde], in Myocytes, Cardiac (PMID 24902966)
- Quercetin inhibits the reaction [[Indomethacin results in increased lipid oxidation] which results in increased abundance of Malondialdehyde], in Stomach (PMID 38447874)
- Quercetin inhibits the reaction [[ochratoxin A results in increased lipid oxidation] which results in increased abundance of Malondialdehyde], in Kidney (PMID 39053875)
- [Radon results in increased lipid oxidation] which results in increased abundance of Malondialdehyde, in Lung (PMID 32949624)
- Resveratrol inhibits the reaction [[Arginine results in increased lipid oxidation] which results in increased abundance of Malondialdehyde], in Pancreas (PMID 34423886)
- Resveratrol inhibits the reaction [[Ceruletide results in increased lipid oxidation] which results in increased abundance of Malondialdehyde], in Pancreas (PMID 34423886)
- Resveratrol inhibits the reaction [[Iron-Dextran Complex results in increased lipid oxidation] which results in increased abundance of Malondialdehyde], in Liver (PMID 34044072)
- Resveratrol inhibits the reaction [[lipopolysaccharide, Escherichia coli O111 B4 results in increased lipid oxidation] which results in increased abundance of Malondialdehyde], in Adrenal Glands (PMID 27052214)
- Resveratrol inhibits the reaction [[[sodium arsenate results in increased abundance of Arsenic] which results in increased lipid oxidation] which results in increased abundance of Malondialdehyde], in Serum (PMID 37759824)
- Resveratrol inhibits the reaction [[Streptozocin results in increased lipid oxidation] which results in increased abundance of Malondialdehyde], in Heart (PMID 24889822)
- [Resveratrol results in decreased lipid oxidation] which results in decreased abundance of Malondialdehyde, in Muscle, Skeletal (PMID 25952010)
- rhyncophylline inhibits the reaction [[Paraquat results in increased lipid oxidation] which results in increased abundance of Malondialdehyde], in Kidney (PMID 33838153)
- rhyncophylline inhibits the reaction [[Paraquat results in increased lipid oxidation] which results in increased abundance of Malondialdehyde], in Kidney Tubules, Epithelial Cells, Cell Line (PMID 33838153)
- Rosiglitazone inhibits the reaction [[Acetaminophen results in increased lipid oxidation] which results in increased abundance of Malondialdehyde], in Liver (PMID 27866976)
- Rotenone inhibits the reaction [[Acetaminophen results in increased lipid oxidation] which results in increased abundance of Malondialdehyde], in Kidney (PMID 30099449)
- [Rotenone results in increased lipid oxidation] which results in increased abundance of Malondialdehyde, in Mesencephalon (PMID 36774383)
- rottlerin inhibits the reaction [[trimethyltin results in increased lipid oxidation] which results in increased abundance of Malondialdehyde], in Hippocampus (PMID 25895139)
- ruscogenin inhibits the reaction [[IL1B protein results in increased lipid oxidation] which results in increased abundance of Malondialdehyde], in Cartilage, Chondrocytes, Cells, Cultured (PMID 38122922)
- salecan inhibits the reaction [[Carbon Tetrachloride results in increased lipid oxidation] which results in increased abundance of Malondialdehyde], in Liver (PMID 21725986)
- salinomycin inhibits the reaction [[[Hypoxanthine co-treated with potassium oxonate] results in increased lipid oxidation] which results in increased abundance of Malondialdehyde], in Serum (PMID 39222901)
- salinomycin inhibits the reaction [[[Hypoxanthine co-treated with potassium oxonate] results in increased lipid oxidation] which results in increased abundance of Malondialdehyde], in Kidney (PMID 39222901)
- salinomycin inhibits the reaction [[Uric Acid results in increased lipid oxidation] which results in increased abundance of Malondialdehyde], in Kidney Tubules, Epithelial Cells (PMID 39222901)
